MRT67307
Mus musculus, Comparative Toxicogenomics Database, MeSH C556458

Interactions in context:
- MRT67307 inhibits the reaction [lipopolysaccharide, E coli O55-B5 results in increased secretion of IFNB1 protein] (PMID 21138416)
- BI605906 promotes the reaction [MRT67307 inhibits the reaction [IL1A protein results in increased phosphorylation of IKBKB protein]] (PMID 21138416)
- MRT67307 inhibits the reaction [IL1A protein results in increased phosphorylation of IKBKB protein] (PMID 21138416)
- [MRT67307 co-treated with BI605906] inhibits the reaction [IL1A protein results in increased phosphorylation of IKBKG protein] (PMID 21138416)
- MRT67307 inhibits the reaction [IL1A protein results in increased phosphorylation of IKBKG protein] (PMID 21138416)
- MRT67307 inhibits the reaction [IL1A protein results in increased phosphorylation of TANK protein] (PMID 21138416)
- MRT67307 promotes the reaction [BI605906 inhibits the reaction [IL1A protein results in increased phosphorylation of TANK protein]] (PMID 21138416)
- MRT67307 promotes the reaction [IL1A protein results in increased phosphorylation of NFKB1 protein] (PMID 21138416)
- MRT67307 promotes the reaction [IL1A protein results in increased phosphorylation of RELA protein] (PMID 21138416)
- MRT67307 inhibits the reaction [poly d(I-C) results in increased phosphorylation of IRF3 protein] (PMID 21138416)
- BI605906 inhibits the reaction [MRT67307 promotes the reaction [TNF protein results in increased phosphorylation of NFKB1 protein]] (PMID 21138416)
- MRT67307 promotes the reaction [poly d(I-C) results in increased phosphorylation of NFKB1 protein] (PMID 21138416)
- MRT67307 promotes the reaction [TNF protein results in increased phosphorylation of NFKB1 protein] (PMID 21138416)
- MRT67307 promotes the reaction [poly d(I-C) results in increased phosphorylation of RELA protein] (PMID 21138416)
- MRT67307 promotes the reaction [poly d(I-C) results in increased activity of and results in increased phosphorylation of TBK1 protein] (PMID 21138416)

Effects on cell and tissue processes:
- MRT67307 inhibits the reaction [MTOR gene mutant form results in increased activation of protein kinase B activity], in Pancreas, Cell Line, Tumor (PMID 29384525)
